MNXR185951: reaction in the MetaNetX namespace

Reaction: H(+) (MNXM1) + 2 Reduced-ferredoxins (MNXM681091) + (25S)-3-oxocholest-4-en-26-al (MNXM725977) + O2 (MNXM735438) = 2 Oxidized-ferredoxins (MNXM588581) + (25S)-3-oxocholest-4-en-26-oate (MNXM725965) + H2O (WATER)
Mass and charge balanced.
Compounds:
- H(+) (MNXM1; mnx:PROTON), H, charge 1, SMILES [H+]
- Reduced-ferredoxins (MNXM681091; seedM:cpd28082), Fe2S2*8, charge 5, SMILES [*][*][Fe+2]1([*][*])S[Fe+3]([*][*])([*][*])S1
- (25S)-3-oxocholest-4-en-26-al (MNXM725977; chebi:83863), C27H42O2, charge 0, SMILES C[C@H](C=O)CCC[C@@H](C)[C@H]1CC[C@H]2[C@@H]3CCC4=CC(=O)CC[C@]4(C)[C@H]3CC[C@]12C
- O2 (MNXM735438; chebi:15379), O2, charge 0, SMILES O=O
- Oxidized-ferredoxins (MNXM588581; seedM:cpd27757), Fe2S2*8, charge 6, SMILES [*][*][Fe+3]1([*][*])S[Fe+3]([*][*])([*][*])S1
- (25S)-3-oxocholest-4-en-26-oate (MNXM725965; chebi:71541), C27H41O3, charge -1, SMILES C[C@H](CCC[C@H](C)C(=O)[O-])[C@H]1CC[C@H]2[C@@H]3CCC4=CC(=O)CC[C@]4(C)[C@H]3CC[C@]12C
- H2O (WATER; mnx:WATER), H2O, charge 0, SMILES [H]O[H]

The same reaction in each source database:
- ModelSEED rxn44815: O2 + H+ + 3-oxocholest-4-en-26-al + 2 Reduced-ferredoxins = H2O + 3-oxocholest-4-en-26-oate + 2 Oxidized-ferredoxins
